Transport systems of one family in the Transporter Classification Database (β-Barrel Porins).

Putative outer membrane porin, possibly involved in trans outer membrane electon flow, of 444 aas (Liu et al. 2015)
Example: OM porin of Anaeromyxobacter dehalogenans
Substrates: electron
Protein: Q2IEZ9 - Uncharacterized protein - Anaeromyxobacter dehalogenans (strain 2CP-C)

Putative porin of 526 aas
Example: PP of Plesiocystis pacifica
Substrates: molecule
Protein: A6GH73 - Uncharacterized protein - Plesiocystis pacifica SIR-1

Putative porin of 475 aas
Example: PP of Denitrovibrio acetiphilus
Substrates: molecule
Protein: D4H4R8 - Uncharacterized protein - Denitrovibrio acetiphilus (strain DSM 12809 / N2460) - 1 TMS

Putative porin of 464 aas
Example: PP of Stigmatella aurantiaca
Substrates: molecule
Protein: E3FGJ3 - Uncharacterized protein - Stigmatella aurantiaca (strain DW4/3-1) - 2 TMS

Putative porin of 574 aas
Example: PP of Sorangium cellulosum (Polyangium cellulosum
Substrates: molecule
Protein: A9GEV9 - Uncharacterized protein - Sorangium cellulosum (strain So ce56) - 1 TMS

Putative porin of 515 aas and 24 predicted β-strand
Example: PP of Thiolapillus brandeum
Substrates: molecule
Protein: W0TQK1 - Thiolapillus brandeum DNA, complete genome - Thiolapillus brandeum - 3 TMS

Putative porin of 470 aas and 22 predicted β-strands.
Example: PP of Methylococcus capsulatus
Substrates: molecule
Protein: Q60BN9 - Uncharacterized protein - Methylococcus capsulatus (strain ATCC 33009 / NCIMB 11132 / Bath)

Putative porin of 418 aas
Example: PP of Desulfurobacterium thermolithotrophum
Substrates: molecule
Protein: F0S261 - Uncharacterized protein - Desulfurobacterium thermolithotrophum (strain DSM 11699 / BSA) - 1 TMS

Putative porin of 424 aas
Example: PP of Thermovibrio ammonificans
Substrates: molecule
Protein: E8T6G7 - Uncharacterized protein - Thermovibrio ammonificans (strain DSM 15698 / JCM 12110 / HB-1) - 1 TMS

Putative porin of 421 aas
Example: PP of Melioribacter roseus
Substrates: molecule
Protein: I7A4H6 - Uncharacterized protein - Melioribacter roseus (strain JCM 17771 / P3M-2) - 1 TMS

The entry described above is The Putative Trans-Outer Membrane Electron Flow Porin (TOM-EF) Family (TC 1.B.80).